Mir199s (MGI:MGI:2676867)
Organism: Mus musculus
Type: Gene Ontology causal activity model

Annotated activities:
- Mir199s acts causally upstream of or within response to oxygen levels [PMID 18723672]